Pathway figure: Ex vivo and in vivo stable isotope labelling of central carbon metabolism and related pathways with analysis by LC–MS/MS
Paper: Ex vivo and in vivo stable isotope labelling of central carbon metabolism and related pathways with analysis by LC–MS/MS. Min Yuan, et al. Nat Protoc. ;14(2):313-330. PMC7382369, F8

Caption: a,b, Pathway map and flux of metabolite intermediates through glycolysis, TCA cycle and pentose phosphate pathway from K14 cells labeled with 13C6-glucose and treated for 24 h with the glycolysis inhibitor 2-deoxyglucose (2-DG) (a) and the TCA cycle inhibitor compound 968 (b).
